TPP - Staphylococcaceae
Staphylococcaceae, RegPrecise 3

Biological process: Thiamine biosynthesis
Effector: Thiamine pyrophosphate
Regulator family: RF00059
Regulator type: RNA regulatory element
Genomes: Staphylococcus aureus subsp. aureus N315 (7 genes); Staphylococcus epidermidis ATCC 12228 (14 genes); Staphylococcus haemolyticus JCSC1435 (13 genes); Staphylococcus saprophyticus subsp. saprophyticus ATCC 15305 (13 genes); Staphylococcus carnosus subsp. carnosus TM300 (15 genes); Macrococcus caseolyticus JCSC5402 (12 genes); Staphylococcus capitis SK14 (12 genes)

Regulated gene orthologs, most conserved first:
- tenA (4-amino-5-aminomethyl-2-methylpyrimidine hydrolase TenA): 7 of 7 genomes (SA1897, SE1693, SH0940, SSP0789, Sca_1596, MCCL_0787, STACA0001_0798)
- thiD (Phosphomethylpyrimidine kinase (EC 2.7.4.7)): 7 of 7 genomes (SA1896, SE1692, SH0941, SSP0790, Sca_1595, MCCL_1748, STACA0001_0797)
- thiM (Hydroxyethylthiazole kinase (EC 2.7.1.50)): 7 of 7 genomes (SA1895, SE1691, SH0942, SSP0791, Sca_1594, MCCL_1747, STACA0001_0796)
- thiE (Thiamin-phosphate pyrophosphorylase (EC 2.5.1.3)): 7 of 7 genomes (SA1894, SE1690, SH0943, SSPP136, Sca_1593, MCCL_0120, STACA0001_0795)
- ykoE (Substrate-specific component YkoE of thiamin-regulated ECF transporter for HydroxyMethylPyrimidine): 6 of 7 genomes (SA0929, SE0775, SH1880, SSP1713, Sca_0700, STACA0001_2287)
- ykoD (Duplicated ATPase component YkoD of energizing module of thiamin-regulated ECF transporter for HydroxyMethylPyrimidine): 6 of 7 genomes (SA0928, SE0774, SH1881, SSP1714, Sca_0699, STACA0001_2288)
- ykoC (Transmembrane component YkoC of energizing module of thiamin-regulated ECF transporter for HydroxyMethylPyrimidine): 6 of 7 genomes (SA0927, SE0773, SH1882, SSP1715, Sca_0698, STACA0001_2289)
- thiO (Glycine oxidase ThiO (EC 1.4.3.19)): 6 of 7 genomes (SE2058, SH0564, SSPP135, Sca_2077, MCCL_0119, STACA0001_1000)
- thiG (Thiazole synthase): 6 of 7 genomes (SE2060, SH0562, SSPP133, Sca_2079, MCCL_0118, STACA0001_0998)
- thiF (Sulfur carrier protein adenylyltransferase ThiF): 6 of 7 genomes (SE2061, SH0561, SSPP132, Sca_2080, MCCL_0117, STACA0001_0997)
- oarX (Thiamin-related 3-oxoacyl-[acyl-carrier protein] reductase OarX): 4 of 7 genomes (SE0324, SSP1530, Sca_2279, STACA0001_0474)
- thiS (Sulfur carrier protein ThiS): 4 of 7 genomes (SE2059, SH0563, SSPP134, Sca_2078)
- thiY (Hydroxymethylpyrimidine ABC transporter, substrate-binding component): 3 of 7 genomes (SE0251, SH0246, MCCL_0880)
- thiC (Phosphomethylpyrimidine synthase ThiC): 2 of 7 genomes (Sca_0594, MCCL_0298)
- thiT (Substrate-specific component ThiT of thiamin ECF transporter): 1 of 7 genomes (MCCL_1450)
